EGR1 regulations and functions in the central nervous system in the context of synaptic plasticity
The Role of Early Growth Response 1 (EGR1) in Brain Plasticity and Neuropsychiatric Disorders. Florian Duclot, et al. Front Behav Neurosci. 2017;11:35. PMC5337695, F2

Model for EGR1 regulations and functions in the central nervous system in the context of synaptic plasticity. In response to various stimuli such as stress or learning tasks triggering growth factors release, hormones secretion, or neuronal activity, several intracellular signaling pathway including mitogen-activated protein kinases (MAPK) or AKT are activated. Transcription factors such as serum response factor (SRF), cyclic AMP-response element binding protein (CREB), or Ets-like-1 (ELK1), are thus induced and rapidly regulate Egr1 transcription. EGR1 can in turn directly regulate a wide array of transcriptional targets related to multiple biological functions related to synaptic plasticity: vesicular release and endocytosis, neurotransmitters metabolism, micro-RNA (miRNA), receptors, signaling pathways, actin cytoskeleton, as well as component of the proteasome complex. A few validated EGR1 targets are depicted under each biological functions. Through such a wide array of direct transcriptional targets, EGR1 can thus regulate multiple aspects of synaptic plasticity, and thus orchestrate the integration of environmental stimuli at the synaptic plasticity level to modulate relevant high order processes such as learning and memory, addiction, anxiety, and neuropsychiatric disorders. Finally, several negative feedback mechanisms are also engaged, either directly through EGR1 itself, or indirectly through its direct targets such as NAB1 or miR-124. Arc, activity-regulated cytoskeleton-associated protein; Chrna7, cholinergic receptor nicotinic alpha 7 subunit; ERK1/2, extracellular signal-regulated kinase (ERK)s 1/2; Gad1, glutamate decarboxylase 1; Gr, Glucocorticoids receptor; Grin1, glutamate ionotropic receptor N-methyl-D-aspartate (NMDA) type subunit 1, JNK, Jun N-terminal kinase; Mapk1, mitogen activated protein kinase 1; NAB1, NGFI-A-1; PSD-95, Postsynaptic density protein 95; Snap29, synaptosomal-associated protein 29; Snap91, synaptosomal-associated protein 91; Stx6, syntaxin 6.

Candidate Homo sapiens genes, from OCR of the figure and alias matching: SRF, ELK1, NAB1, EGR1, SNAP29, SNAP91, STX6, GAD1, CHRNA7, GRIN1, ARC
